Oryzalexin A
KEGG compound C09148

Properties:
  Formula: C20H30O2
  Exact mass: 302.2246
  Mol weight: 302.45

Classification:
  Phytochemical compounds > Terpenoids > Diterpenoids (C20) > Pimaranes

Cross-references:
  CAS: 85394-31-6
  PubChem: 11340
  KNApSAcK: C00003461
  NIKKAJI: J152.392I
